Organism: Yersinia pseudotuberculosis serotype I (strain IP32953)

Member: Undecaprenyl phosphate-alpha-4-amino-4-deoxy-L-arabinose arabinosyl transferase, gene arnT (YPTB2326), UniProt Q66A06, EC 2.4.2.43
  4-amino-4-deoxy-alpha-L-arabinopyranosyl di-trans,octa-cis-undecaprenyl phosphate + lipid IVA = lipid IIA + di-trans,octa-cis-undecaprenyl phosphate.
  Location: Cell inner membrane; Multi-pass membrane protein
  Function: Catalyzes the transfer of the L-Ara4N moiety of the glycolipid undecaprenyl phosphate-alpha-L-Ara4N to lipid A. The modified arabinose is attached to lipid A and is required for resistance to polymyxin and cationic antimicrobial peptides (By similarity).

Pathway: 4-amino-4-deoxy-beta-L-arabinose-lipid A biosynthesis (lipopolysaccharide metabolism) in Yersinia pseudotuberculosis serotype I (strain IP32953).
